D-alanyl-D-alanine carboxypeptidase dacB (dacB, b3182, UniProt P24228); also called DD-carboxypeptidase, DD-peptidase, D-alanyl-D-alanine endopeptidase, DD-endopeptidase, Penicillin-binding protein 4, PBP-4

Organism: Escherichia coli K-12 MG1655
EC: 3.4.16.4, 3.4.21.-
Location: Periplasm (Potential)
General function: Involved in serine-type carboxypeptidase activity
Specific function: Not involved in transpeptidation but exclusively catalyzes a DD-carboxypeptidase and DD-endopeptidase reaction

Reactions:
peptidoglycan D-alanyl-DAP crosslink + Water <=> peptidoglycan tetrapeptide, glycan chain 2 + peptidoglycan tetrapeptide, glycan chain 1
Water + three disacharide linked murein units (pentapeptide crosslinked tetrapeptide (A2pm->D-ala) tetrapeptide corsslinked tetrapeptide (A2pm->D-ala)) (middle of chain) => D-Alanine + three disacharide linked murein units (tetrapeptide crosslinked tetrapeptide (A2pm->D-ala) & tetrapeptide corsslinked tetrapeptide (A2pm->D-ala)) (middle of chain)
Water + two disacharide linked murein units, pentapeptide crosslinked tetrapeptide (A2pm->D-ala) (middle of chain) => D-Alanine + two disacharide linked murein units, tetrapeptide corsslinked tetrapeptide (A2pm->D-ala) (middle of chain)
Water + two linked disacharide pentapeptide and tetrapeptide murein units (uncrosslinked, middle of chain) => D-Alanine + two linked disacharide tetrapeptide murein units (uncrosslinked, middle of chain)
Water + two linked disacharide pentapeptide and tripeptide murein units (uncrosslinked, middle of chain) => D-Alanine + two linked disacharide tetrapeptide and tripeptide murein units (uncrosslinked, middle of chain)
Water + two linked disacharide pentapeptide murein units (uncrosslinked, middle of chain) => D-Alanine + two linked disacharide pentapeptide and tetrapeptide murein units (uncrosslinked, middle of chain)
Water + three disacharide linked murein units (tetrapeptide crosslinked tetrapeptide (A2pm->D-ala) & tetrapeptide corsslinked tetrapeptide (A2pm->D-ala)) (middle of chain) => three disacharide linked murein units (tetrapeptide crosslinked tetrapeptide (A2pm->D-ala), one uncrosslinked tetrapaptide) (middle of chain)
Water + two disacharide linked murein units, pentapeptide crosslinked tetrapeptide (A2pm->D-ala) (middle of chain) => two linked disacharide pentapeptide and tetrapeptide murein units (uncrosslinked, middle of chain)
Water + two disacharide linked murein units, tetrapeptide corsslinked tetrapeptide (A2pm->D-ala) (middle of chain) => two linked disacharide tetrapeptide murein units (uncrosslinked, middle of chain)
Water + two disacharide linked murein units, tripeptide crosslinked tetrapeptide (A2pm->D-ala) (middle of chain) => two linked disacharide tetrapeptide and tripeptide murein units (uncrosslinked, middle of chain)

Metabolites:
D-Alanine; Water

Gene Ontology:
Function: carboxypeptidase activity; catalytic activity; exopeptidase activity; hydrolase activity; peptidase activity; peptidase activity, acting on L-amino acid peptides; serine-type carboxypeptidase activity
Process: macromolecule metabolic process; metabolic process; protein metabolic process; proteolysis

References:
PMID 9278503, PMID 16738553, PMID 16411754, PMID 2046551, PMID 2040429